Regulon: GlcC regulon
Organism: Pseudomonas fluorescens Pf-5
Source: RegPrecise 3
Regulator type: Transcription factor
Regulation mode: activator (repressor)
Size: 5 genes in 2 operons
Method: comparative genomics reconstruction; positions are relative to the first gene's start codon
Biological process: Glycolate utilization
Effector: Glycolate
Regulator family: GntR/Others
Regulator locus tag: PFL_2270
Regulog: GlcC - Pseudomonadaceae

Regulated operons:
- glcC. Sites: CAGTGGTCGAACCACTT at -133 (score 4); GGCTGGTCATACCAGTG at -26 (score 5.5). Genes: glcC (PFL_2270): Glycolate utilization operon transcriptional activator GlcC.
- glcD-glcE-glcF-glcG. Sites: CACTGGTATGACCAGCC at -222 (score 4.3); AAGTGGTTCGACCACTG at -115 (score 4.6). Genes: glcD (PFL_2269): Glycolate dehydrogenase (EC 1.1.99.14), subunit GlcD; glcE (PFL_2268): Glycolate dehydrogenase (EC 1.1.99.14), FAD-binding subunit GlcE; glcF (PFL_2267): Glycolate dehydrogenase (EC 1.1.99.14), iron-sulfur subunit GlcF; glcG (PFL_2266): Hypothetical protein GlcG in glycolate utilization operon.
